MNXR97340: Oleate desaturase (18:2(9Z,12Z)/18:1(9Z))

Reaction: 2 NADH + Diacylglyceryl-N,N,N-trimethylhomoserine (18:1(9Z)/18:1(9Z)) + O2 = Diacylglyceryl-N,N,N-trimethylhomoserine (18:2(9Z,12Z)/18:1(9Z)) + 2 NAD(+) + 2 H2O
Not balanced or not checked.
Compounds:
- NADH (MNXM10; chebi:57945), C21H27N7O14P2, charge -2, SMILES NC(=O)C1=CN([C@@H]2O[C@H](COP(=O)([O-])OP(=O)([O-])OC[C@H]3O[C@@H](N4C=NC5=C4N=CN=C5N)[C@H](O)[C@@H]3O)[C@@H](O)[C@H]2O)C=CC1
- Diacylglyceryl-N,N,N-trimethylhomoserine (18:1(9Z)/18:1(9Z)) (MNXM146377; biggM:dgts1819Z1819Z)
- O2 (MNXM735438; chebi:15379), O2, charge 0, SMILES O=O
- Diacylglyceryl-N,N,N-trimethylhomoserine (18:2(9Z,12Z)/18:1(9Z)) (MNXM146380; biggM:dgts1829Z12Z1819Z)
- NAD(+) (MNXM8; chebi:57540), C21H26N7O14P2, charge -1, SMILES NC(=O)C1=CC=C[N+]([C@@H]2O[C@H](COP(=O)([O-])OP(=O)([O-])OC[C@H]3O[C@@H](N4C=NC5=C4N=CN=C5N)[C@H](O)[C@@H]3O)[C@@H](O)[C@H]2O)=C1
- H2O (WATER; mnx:WATER), H2O, charge 0, SMILES [H]O[H]

The same reaction in each source database:
- BiGG DGTSDS1829Z12Z1819Z (Oleate desaturase (18:2(9Z,12Z)/18:1(9Z))): 2 H2O H2O + 2 Nicotinamide adenine dinucleotide + Diacylglyceryl-N,N,N-trimethylhomoserine (18:2(9Z,12Z)/18:1(9Z)) = 2 Nicotinamide adenine dinucleotide - reduced + O2 O2 + Diacylglyceryl-N,N,N-trimethylhomoserine (18:1(9Z)/18:1(9Z))
- ModelSEED rxn34943 (oleate desaturase (18:2(9Z,12Z)/18:1(9Z)); R_DGTSDS1829Z12Z1819Z): 2 NADH + O2 + 2 H+ + diacylglyceryl-N,N,N-trimethylhomoserine (18:1(9Z)/18:1(9Z)) = 2 H2O + 2 NAD + diacylglyceryl-N,N,N-trimethylhomoserine (18:2(9Z,12Z)/18:1(9Z))
